MIR328 (Homo sapiens): relations recorded in Comparative Toxicogenomics Database
Pathway Commons computed the links between genes from records about chemicals. Many just mean that two genes share a chemical or a treatment in the cited papers.

MIR328 controls expression of MMP2 [PMID 25605016].
MIR328 is affected by Carbon [PMID 26068961]; Resveratrol [PMID 25605016]; SB 203580 [PMID 25605016]; anthra[1,9-cd]pyrazol-6(2H)-one [PMID 25605016]; chenodeoxycholic acid [PMID 27174168]; manganese(II) chloride [PMID 28986288]; paracetamol [PMID 27397436, 28545106]; progesterone [PMID 22950660]; rifampicin [PMID 24552687]; sodium arsenite [PMID 34032870].